Pathway: UMP biosynthesis via de novo pathway
Organism: Nitrosospira multiformis (strain ATCC 25196 / NCIMB 11849 / C 71)

Class: Pyrimidine metabolism

Sub-pathway: (S)-dihydroorotate from bicarbonate
Step 2 of 3: Aspartate carbamoyltransferase catalytic subunit, gene pyrB (Nmul_A2481), UniProt Q2Y651, EC 2.1.3.2
  carbamoyl phosphate + L-aspartate = N-carbamoyl-L-aspartate + phosphate + H(+) [RHEA:20013]
  Function: Catalyzes the condensation of carbamoyl phosphate and aspartate to form carbamoyl aspartate and inorganic phosphate, the committed step in the de novo pyrimidine nucleotide biosynthesis pathway.
  Evidence for the pathway: by sequence model

Sub-pathway: orotate from (S)-dihydroorotate (quinone route)
Step 1 of 1: Dihydroorotate dehydrogenase (quinone), gene pyrD (Nmul_A2706), UniProt Q2Y5H8, EC 1.3.5.2
  (S)-dihydroorotate + a quinone = orotate + a quinol [RHEA:30187]
  Cofactors: FMN
  Location: Cell membrane; Peripheral membrane protein
  Evidence for the pathway: by sequence model

Sub-pathway: UMP from orotate
Step 1 of 2: Orotate phosphoribosyltransferase, gene pyrE (Nmul_A0225), UniProt Q2YCI8, EC 2.4.2.10
  orotidine 5'-phosphate + diphosphate = orotate + 5-phospho-alpha-D-ribose 1-diphosphate [RHEA:10380]
  Cofactors: Mg(2+)
  Function: Catalyzes the transfer of a ribosyl phosphate group from 5-phosphoribose 1-diphosphate to orotate, leading to the formation of orotidine monophosphate (OMP).
  Evidence for the pathway: by sequence model
Step 2 of 2: Orotidine 5'-phosphate decarboxylase, gene pyrF (Nmul_A2066), UniProt Q2Y7B1, EC 4.1.1.23
  orotidine 5'-phosphate + H(+) = UMP + CO2 [RHEA:11596]
  Evidence for the pathway: by sequence model
